OR2A42 (olfactory receptor, family 2, subfamily A, member 42)
Signalling relations curated in SPIKE. Organism: Homo sapiens.

Member of: Olfactory receptors-F2 (family)